MNXR178126: CHEBTSRD-RXN.c

Reaction: TSR-GLN + H2O = TSR-GLU + NH4(+)
Not balanced or not checked.
Compounds:
- TSR-GLN (MNXM722316; seedM:cpd29604)
- H2O (WATER; mnx:WATER), H2O, charge 0, SMILES [H]O[H]
- TSR-GLU (MNXM722317; seedM:cpd29605)
- NH4(+) (MNXM729302; chebi:28938), H4N, charge 1, SMILES [H][N+]([H])([H])[H]
EC numbers: 3.5.1.-

The same reaction in each source database:
- ModelSEED rxn27758 (CHEBTSRD-RXN.c): H2O + TSR-GLN = NH3 + TSR-GLU
